Text mining of the figure suggests these Homo sapiens genes: CPP, IH, SLN

Caption: The GA biosynthetic pathway in pea. Product structures are represented for the cytochrome P450 monooxygenase-mediated steps showing the steps catalyzed by ent-kaurene oxidase (KO) and ent-kaurenoic acid oxidase (KAO). The steps blocked by the pea mutants (ls, lh, na, le, and sln) are indicated. Putative side products of PsKAO1 and PsKAO2 activity are indicated.
Paper: The Pea Gene NA Encodes ent-Kaurenoic Acid Oxidase. Sandra E. Davidson, et al. Plant Physiol. 2003 Jan;131(1):335-344. PMC166813, F1
Pathway figure: The GA biosynthetic pathway in pea
